Tetrachlorodibenzodioxin (part 29 of 41)
Mus musculus, Comparative Toxicogenomics Database, MeSH D013749

- chelerythrine inhibits the reaction [Tetrachlorodibenzodioxin results in increased phosphorylation of and results in increased activity of MAPK1 protein] (PMID 10037446)
- epigallocatechin gallate inhibits the reaction [Tetrachlorodibenzodioxin results in increased phosphorylation of MAPK1 protein] (PMID 20450880)
- MAPK1 protein promotes the reaction [Tetrachlorodibenzodioxin results in decreased expression of PPARG protein] (PMID 12758056)
- naringenin inhibits the reaction [Tetrachlorodibenzodioxin results in increased phosphorylation of MAPK1 protein] (PMID 20450880)
- [Tetrachlorodibenzodioxin co-treated with Ethinyl Estradiol] results in increased expression of MAPK1 mRNA (PMID 17942748)
- Tetrachlorodibenzodioxin promotes the reaction [Dimethylnitrosamine results in increased phosphorylation of and results in increased activity of MAPK1 protein] (PMID 19555203)
- Tetrachlorodibenzodioxin results in increased phosphorylation of and results in increased activity of MAPK1 protein (PMID 10037446, 12213569, 19782052)
- Tetradecanoylphorbol Acetate promotes the reaction [Tetrachlorodibenzodioxin results in increased phosphorylation of and results in increased activity of MAPK1 protein] (PMID 10037446)
- TGFA gene mutant form inhibits the reaction [Tetrachlorodibenzodioxin results in increased expression of MAPK1 mRNA] (PMID 16906519)
- U 0126 inhibits the reaction [Tetrachlorodibenzodioxin results in increased phosphorylation of and results in increased activity of MAPK1 protein] (PMID 12213569)
- U 0126 inhibits the reaction [Tetrachlorodibenzodioxin results in increased phosphorylation of MAPK1 protein] (PMID 20450880, 25194622)
- [TIPARP gene mutant form results in increased susceptibility to Tetrachlorodibenzodioxin] which results in decreased expression of MAPK14 mRNA (PMID 25975270)
- [TIPARP gene mutant form results in increased susceptibility to Tetrachlorodibenzodioxin] which results in increased expression of MAPK15 mRNA (PMID 25975270)
- 1,2-bis(2-aminophenoxy)ethane-N,N,N',N'-tetraacetic acid inhibits the reaction [Tetrachlorodibenzodioxin results in increased expression of MAPK3 mRNA] (PMID 28836330)
- 2-(2-amino-3-methoxyphenyl)-4H-1-benzopyran-4-one inhibits the reaction [Tetrachlorodibenzodioxin results in increased phosphorylation of and results in increased activity of MAPK3 protein] (PMID 19782052)
- 2-methyl-2H-pyrazole-3-carboxylic acid (2-methyl-4-o-tolylazophenyl)amide inhibits the reaction [Tetrachlorodibenzodioxin results in increased phosphorylation of MAPK3 protein] (PMID 25194622)
- 3'-methoxy-4'-nitroflavone inhibits the reaction [Tetrachlorodibenzodioxin results in increased phosphorylation of and results in increased activity of MAPK3 protein] (PMID 19782052)
- actein inhibits the reaction [Tetrachlorodibenzodioxin results in increased expression of MAPK3 mRNA] (PMID 28836330)
- Calcium deficiency inhibits the reaction [Tetrachlorodibenzodioxin results in increased phosphorylation of and results in increased activity of MAPK3 protein] (PMID 19782052)
- chelerythrine inhibits the reaction [Tetrachlorodibenzodioxin results in increased phosphorylation of and results in increased activity of MAPK3 protein] (PMID 10037446)
- epigallocatechin gallate inhibits the reaction [Tetrachlorodibenzodioxin results in increased phosphorylation of MAPK3 protein] (PMID 20450880)
- MAPK3 protein promotes the reaction [Tetrachlorodibenzodioxin results in decreased expression of PPARG protein] (PMID 12758056)
- naringenin inhibits the reaction [Tetrachlorodibenzodioxin results in increased phosphorylation of MAPK3 protein] (PMID 20450880)
- Tetrachlorodibenzodioxin promotes the reaction [Dimethylnitrosamine results in increased phosphorylation of and results in increased activity of MAPK3 protein] (PMID 19555203)
- Tetrachlorodibenzodioxin results in increased phosphorylation of and results in increased activity of MAPK3 protein (PMID 10037446, 12213569, 19782052)
- Tetradecanoylphorbol Acetate promotes the reaction [Tetrachlorodibenzodioxin results in increased phosphorylation of and results in increased activity of MAPK3 protein] (PMID 10037446)
- U 0126 inhibits the reaction [Tetrachlorodibenzodioxin results in increased phosphorylation of and results in increased activity of MAPK3 protein] (PMID 12213569)
- U 0126 inhibits the reaction [Tetrachlorodibenzodioxin results in increased phosphorylation of MAPK3 protein] (PMID 20450880, 25194622)
- [Tetrachlorodibenzodioxin co-treated with Ethinyl Estradiol] results in increased expression of MAPK7 mRNA (PMID 17942748)
- MAPK8 protein affects the reaction [Tetrachlorodibenzodioxin results in decreased expression of SLC2A4 protein] (PMID 20181658)
- MAPK8 protein affects the reaction [Tetrachlorodibenzodioxin results in increased expression of TNF protein] (PMID 20181658)
- [Tetrachlorodibenzodioxin co-treated with Ethinyl Estradiol] results in increased expression of MAPK8IP3 mRNA (PMID 17942748)
- [Tetrachlorodibenzodioxin co-treated with Ethinyl Estradiol] results in increased expression of MAPKAPK2 mRNA (PMID 17942748)
- [TIPARP gene mutant form results in increased susceptibility to Tetrachlorodibenzodioxin] which results in increased expression of MAPRE3 mRNA (PMID 25975270)
- [Tetrachlorodibenzodioxin affects the methylation of MAPT intron] which results in decreased expression of MAPT mRNA (PMID 33017471, 33017471)
- [Tetrachlorodibenzodioxin co-treated with Ethinyl Estradiol] results in increased expression of MAPT mRNA (PMID 17942748)
- [Tetrachlorodibenzodioxin co-treated with Ethinyl Estradiol] results in increased expression of MARCHF5 mRNA (PMID 17942748)
- [Tetrachlorodibenzodioxin co-treated with Ethinyl Estradiol] results in decreased expression of MARCKS mRNA (PMID 17942748)
- [Tetrachlorodibenzodioxin co-treated with Ethinyl Estradiol] results in increased expression of MARCO mRNA (PMID 17942748)
- [TIPARP gene mutant form results in increased susceptibility to Tetrachlorodibenzodioxin] which results in decreased expression of MARCO mRNA (PMID 25975270)
- [Tetrachlorodibenzodioxin co-treated with Ethinyl Estradiol] results in increased expression of MARK1 mRNA (PMID 17942748)
- [Tetrachlorodibenzodioxin co-treated with Ethinyl Estradiol] results in increased expression of MARK2 mRNA (PMID 17942748)
- [Tetrachlorodibenzodioxin co-treated with Ethinyl Estradiol] results in increased expression of MARK3 mRNA (PMID 17942748)
- [Tetrachlorodibenzodioxin affects the methylation of MARVELD2 intron] which results in increased expression of MARVELD2 mRNA (PMID 33017471, 33017471)
- [Tetrachlorodibenzodioxin co-treated with Ethinyl Estradiol] results in increased expression of MAST1 mRNA (PMID 17942748)
- [Tetrachlorodibenzodioxin co-treated with Ethinyl Estradiol] results in increased expression of MATK mRNA (PMID 17942748)
- [Tetrachlorodibenzodioxin co-treated with Ethinyl Estradiol] results in decreased expression of MATN2 mRNA (PMID 17942748)
- [Tetrachlorodibenzodioxin co-treated with Ethinyl Estradiol] results in increased expression of MATR3 mRNA (PMID 17942748)
- [Tetrachlorodibenzodioxin co-treated with Ethinyl Estradiol] results in decreased expression of MB mRNA (PMID 17942748)
- [Tetrachlorodibenzodioxin co-treated with Ethinyl Estradiol] results in increased expression of MBD1 mRNA (PMID 17942748)
- [Tetrachlorodibenzodioxin co-treated with Ethinyl Estradiol] results in increased expression of MBD3 mRNA (PMID 17942748)
- [Tetrachlorodibenzodioxin co-treated with Ethinyl Estradiol] results in increased expression of MBL1 mRNA (PMID 17942748)
- [Tetrachlorodibenzodioxin co-treated with Ethinyl Estradiol] results in increased expression of MBNL2 mRNA (PMID 17942748)
- [Tetrachlorodibenzodioxin co-treated with Ethinyl Estradiol] results in increased expression of MBOAT2 mRNA (PMID 17942748)
- [Tetrachlorodibenzodioxin co-treated with Ethinyl Estradiol] results in increased expression of MBTD1 mRNA (PMID 17942748)
- [Tetrachlorodibenzodioxin co-treated with Ethinyl Estradiol] results in increased expression of MC2R mRNA (PMID 17942748)
- [Tetrachlorodibenzodioxin co-treated with Ethinyl Estradiol] results in increased expression of MCCC2 mRNA (PMID 17942748)
- [TIPARP gene mutant form results in increased susceptibility to Tetrachlorodibenzodioxin] which results in decreased expression of MCL1 mRNA (PMID 25975270)
- [Tetrachlorodibenzodioxin co-treated with Ethinyl Estradiol] results in increased expression of MCM2 mRNA (PMID 17942748)
- [Tetrachlorodibenzodioxin co-treated with Ethinyl Estradiol] results in increased expression of MCM3AP mRNA (PMID 17942748)
- [TIPARP gene mutant form results in increased susceptibility to Tetrachlorodibenzodioxin] which results in decreased expression of MCM4 mRNA (PMID 25975270)
- [Tetrachlorodibenzodioxin co-treated with Ethinyl Estradiol] results in increased expression of MCM6 mRNA (PMID 17942748)
- [Tetrachlorodibenzodioxin co-treated with Ethinyl Estradiol] results in increased expression of MCM7 mRNA (PMID 17942748)
- [Tetrachlorodibenzodioxin co-treated with Ethinyl Estradiol] results in increased expression of MCPT8 mRNA (PMID 17942748)
- [Tetrachlorodibenzodioxin co-treated with Ethinyl Estradiol] results in increased expression of MDH1B mRNA (PMID 17942748)
- [Tetrachlorodibenzodioxin co-treated with Ethinyl Estradiol] results in increased expression of MDH2 mRNA (PMID 17942748)
- [Tetrachlorodibenzodioxin co-treated with Ethinyl Estradiol] results in increased expression of MDK mRNA (PMID 17942748)
- [Tetrachlorodibenzodioxin co-treated with Ethinyl Estradiol] results in increased expression of MDM2 mRNA (PMID 17942748)
- [Tetrachlorodibenzodioxin co-treated with Ethinyl Estradiol] results in increased expression of MDN1 mRNA (PMID 17942748)
- [Tetrachlorodibenzodioxin co-treated with Ethinyl Estradiol] results in increased expression of ME2 mRNA (PMID 17942748)
- [Tetrachlorodibenzodioxin co-treated with Ethinyl Estradiol] results in increased expression of ME3 mRNA (PMID 17942748)
- [Tetrachlorodibenzodioxin co-treated with Ethinyl Estradiol] results in decreased expression of MEA1 mRNA (PMID 17942748)
- [Tetrachlorodibenzodioxin co-treated with Ethinyl Estradiol] results in increased expression of MECR mRNA (PMID 17942748)
- [Tetrachlorodibenzodioxin co-treated with Ethinyl Estradiol] results in increased expression of MED13 mRNA (PMID 17942748)
- [TIPARP gene mutant form results in increased susceptibility to Tetrachlorodibenzodioxin] which results in decreased expression of MED18 mRNA (PMID 25975270)
- [Tetrachlorodibenzodioxin co-treated with Ethinyl Estradiol] results in increased expression of MED25 mRNA (PMID 17942748)
- [Tetrachlorodibenzodioxin co-treated with Ethinyl Estradiol] results in increased expression of MED28 mRNA (PMID 17942748)
- [TIPARP gene mutant form results in increased susceptibility to Tetrachlorodibenzodioxin] which results in decreased expression of MED31 mRNA (PMID 25975270)
- [Tetrachlorodibenzodioxin co-treated with Ethinyl Estradiol] results in increased expression of MED4 mRNA (PMID 17942748)
- MEG3 protein affects the reaction [Tetrachlorodibenzodioxin results in increased expression of RARA protein] (PMID 40024514)
- MEG3 protein affects the susceptibility to Tetrachlorodibenzodioxin (PMID 40024514)
- [MEG3 protein affects the susceptibility to Tetrachlorodibenzodioxin] which affects the expression of NONO protein (PMID 40024514)
- [Tetrachlorodibenzodioxin co-treated with Ethinyl Estradiol] results in increased expression of MEG3 mRNA (PMID 17942748)
- Tetrachlorodibenzodioxin promotes the reaction [MEG3 mRNA binds to TGFBR1 protein] (PMID 33812962)
- [Tretinoin co-treated with Tetrachlorodibenzodioxin] results in increased expression of MEG3 mRNA (PMID 40024514)
- [Tetrachlorodibenzodioxin co-treated with Ethinyl Estradiol] results in increased expression of MEGF6 mRNA (PMID 17942748)
- [TIPARP gene mutant form results in increased susceptibility to Tetrachlorodibenzodioxin] which results in increased expression of MEIG1 mRNA (PMID 25975270)
- [TIPARP gene mutant form results in increased susceptibility to Tetrachlorodibenzodioxin] which results in increased expression of MEIS2 mRNA (PMID 25975270)
- [Tetrachlorodibenzodioxin co-treated with Ethinyl Estradiol] results in increased expression of MELK mRNA (PMID 17942748)
- [Tetrachlorodibenzodioxin co-treated with Ethinyl Estradiol] results in increased expression of MEN1 mRNA (PMID 17942748)
- [Tetrachlorodibenzodioxin co-treated with Ethinyl Estradiol] results in increased expression of MEOX1 mRNA (PMID 17942748)
- [Tetrachlorodibenzodioxin co-treated with Ethinyl Estradiol] results in increased expression of MESP2 mRNA (PMID 17942748)
- [Tetrachlorodibenzodioxin co-treated with Ethinyl Estradiol] results in increased expression of MEST mRNA (PMID 17942748)
- [Tetrachlorodibenzodioxin co-treated with Ethinyl Estradiol] results in increased expression of METAP1D mRNA (PMID 17942748)
- [Tetrachlorodibenzodioxin co-treated with Ethinyl Estradiol] results in increased expression of METAP2 mRNA (PMID 17942748)
- [Tetrachlorodibenzodioxin affects the methylation of METRNL intron] which results in increased expression of METRNL mRNA (PMID 33017471, 33017471)
- [Tetrachlorodibenzodioxin co-treated with Ethinyl Estradiol] results in increased expression of METTL1 mRNA (PMID 17942748)
- [TIPARP gene mutant form results in increased susceptibility to Tetrachlorodibenzodioxin] which results in increased expression of METTL27 mRNA (PMID 25975270)
- [Tetrachlorodibenzodioxin co-treated with Ethinyl Estradiol] results in increased expression of MFAP2 mRNA (PMID 17942748)
- [Tetrachlorodibenzodioxin co-treated with Ethinyl Estradiol] results in increased expression of MFAP3 mRNA (PMID 17942748)
- [Tetrachlorodibenzodioxin co-treated with Ethinyl Estradiol] results in increased expression of MFAP4 mRNA (PMID 17942748)
- [Tetrachlorodibenzodioxin co-treated with 2,4,5,2',4',5'-hexachlorobiphenyl co-treated with Diethylhexyl Phthalate co-treated with bisphenol A] results in increased expression of MFSD2A mRNA (PMID 28433925)
- [TIPARP gene mutant form results in increased susceptibility to Tetrachlorodibenzodioxin] which results in decreased expression of MFSD2A mRNA (PMID 25975270)
- [Tetrachlorodibenzodioxin co-treated with Ethinyl Estradiol] results in decreased expression of MGAT1 mRNA (PMID 17942748)
- [Tetrachlorodibenzodioxin co-treated with Ethinyl Estradiol] results in increased expression of MGAT2 mRNA (PMID 17942748)
- [Tetrachlorodibenzodioxin co-treated with 2,4,5,2',4',5'-hexachlorobiphenyl co-treated with Diethylhexyl Phthalate co-treated with bisphenol A] results in increased expression of MGLL mRNA (PMID 28433925)
- [Tetrachlorodibenzodioxin co-treated with Ethinyl Estradiol] results in increased expression of MGLL mRNA (PMID 17942748)
- [TIPARP gene mutant form results in increased susceptibility to Tetrachlorodibenzodioxin] which results in increased expression of MGLL mRNA (PMID 25975270)
- NFE2L2 protein affects the reaction [Tetrachlorodibenzodioxin results in increased expression of MGST1 mRNA] (PMID 19474220)
- [Tetrachlorodibenzodioxin co-treated with Ethinyl Estradiol] results in decreased expression of MGST1 mRNA (PMID 17942748)
- [Tetrachlorodibenzodioxin co-treated with Ethinyl Estradiol] results in increased expression of MGST3 mRNA (PMID 17942748)
- [Tetrachlorodibenzodioxin co-treated with 2,4,5,2',4',5'-hexachlorobiphenyl co-treated with Diethylhexyl Phthalate co-treated with bisphenol A] results in increased expression of MIA2 mRNA (PMID 28433925)
- [Tetrachlorodibenzodioxin co-treated with Ethinyl Estradiol] results in increased expression of MIA2 mRNA (PMID 17942748)
- [Tetrachlorodibenzodioxin co-treated with Ethinyl Estradiol] results in increased expression of MICAL1 mRNA (PMID 17942748)
- [TIPARP gene mutant form results in increased susceptibility to Tetrachlorodibenzodioxin] which results in increased expression of MICU2 mRNA (PMID 25975270)
- [Tetrachlorodibenzodioxin co-treated with Ethinyl Estradiol] results in increased expression of MID1 mRNA (PMID 17942748)
- [Tetrachlorodibenzodioxin co-treated with Ethinyl Estradiol] results in increased expression of MIDN mRNA (PMID 17942748)
- [TIPARP gene mutant form results in increased susceptibility to Tetrachlorodibenzodioxin] which results in decreased expression of MIDN mRNA (PMID 25975270)
- [Tetrachlorodibenzodioxin co-treated with Ethinyl Estradiol] results in increased expression of MIF mRNA (PMID 17942748)
- Tetrachlorodibenzodioxin promotes the reaction [Estradiol results in increased expression of MIF mRNA] (PMID 11861973)
- [TIPARP gene mutant form results in increased susceptibility to Tetrachlorodibenzodioxin] which results in increased expression of MINDY1 mRNA (PMID 25975270)
- [Tetrachlorodibenzodioxin co-treated with Ethinyl Estradiol] results in increased expression of MINPP1 mRNA (PMID 17942748)
- [Tetrachlorodibenzodioxin affects the methylation of MIPEP intron] which results in decreased expression of MIPEP mRNA (PMID 33017471, 33017471)
- [Tetrachlorodibenzodioxin results in decreased expression of MIR101A] which results in increased expression of PTGS2 mRNA (PMID 21602190)
- [Tetrachlorodibenzodioxin results in decreased expression of MIR101A] which results in increased expression of PTGS2 protein (PMID 21602190)
- [TIPARP gene mutant form results in increased susceptibility to Tetrachlorodibenzodioxin] which results in decreased expression of MIS12 mRNA (PMID 25975270)
- Tetrachlorodibenzodioxin promotes the reaction [NFE2L2 gene mutant form results in increased expression of MKI67 protein] (PMID 21846477)
- [Tetrachlorodibenzodioxin co-treated with Ethinyl Estradiol] results in increased expression of MKRN2 mRNA (PMID 17942748)
- [Tetrachlorodibenzodioxin co-treated with Ethinyl Estradiol] results in increased expression of MLC1 mRNA (PMID 17942748)
- [Tetrachlorodibenzodioxin co-treated with Ethinyl Estradiol] results in increased expression of MLX mRNA (PMID 17942748)
- [TIPARP gene mutant form results in increased susceptibility to Tetrachlorodibenzodioxin] which results in decreased expression of MLX mRNA (PMID 25975270)
- Dietary Fats promotes the reaction [Tetrachlorodibenzodioxin results in decreased expression of MLXIPL mRNA] (PMID 27713108)
- Tetrachlorodibenzodioxin inhibits the reaction [Dietary Fats results in increased expression of MLXIPL mRNA] (PMID 27713108)
- [Tetrachlorodibenzodioxin co-treated with Ethinyl Estradiol] results in increased expression of MMD mRNA (PMID 17942748)
- [Tetrachlorodibenzodioxin co-treated with Ethinyl Estradiol] results in increased expression of MMD2 mRNA (PMID 17942748)
- [Tetrachlorodibenzodioxin co-treated with Ethinyl Estradiol] results in increased expression of MMEL1 mRNA (PMID 17942748)
- [TIPARP gene mutant form results in increased susceptibility to Tetrachlorodibenzodioxin] which results in decreased expression of MMGT1 mRNA (PMID 25975270)
- [TIPARP gene mutant form results in increased susceptibility to Tetrachlorodibenzodioxin] which results in decreased expression of MMGT2 mRNA (PMID 25975270)
- [Tetrachlorodibenzodioxin co-treated with Ethinyl Estradiol] results in increased expression of MMP23 mRNA (PMID 17942748)
- [Tetrachlorodibenzodioxin co-treated with Ethinyl Estradiol] results in increased expression of MMP3 mRNA (PMID 17942748)
- [Tetrachlorodibenzodioxin co-treated with 4-(N-methyl-N-nitrosamino)-1-(3-pyridyl)-1-butanone] results in decreased expression of MMP9 mRNA (PMID 21167638)
- [Tetrachlorodibenzodioxin co-treated with Ethinyl Estradiol] results in increased expression of MMP9 mRNA (PMID 17942748)
- tributyltin promotes the reaction [Tetrachlorodibenzodioxin results in increased expression of MMP9 mRNA] (PMID 22749964)
- [Tetrachlorodibenzodioxin co-treated with Ethinyl Estradiol] results in increased expression of MMRN2 mRNA (PMID 17942748)
- [Tetrachlorodibenzodioxin co-treated with Ethinyl Estradiol] results in increased expression of MMUT mRNA (PMID 17942748)
- [Tetrachlorodibenzodioxin co-treated with Ethinyl Estradiol] results in increased expression of MOGAT1 mRNA (PMID 17942748)
- [Tetrachlorodibenzodioxin co-treated with Ethinyl Estradiol] results in increased expression of MOGS mRNA (PMID 17942748)
- [Tetrachlorodibenzodioxin co-treated with Lipopolysaccharides] results in decreased methylation of MOGS gene (PMID 21212295)
- [Tetrachlorodibenzodioxin co-treated with Ethinyl Estradiol] results in increased expression of MORF4L1 mRNA (PMID 17942748)
- [Tetrachlorodibenzodioxin co-treated with Ethinyl Estradiol] results in increased expression of MORF4L2 mRNA (PMID 17942748)
- [Tetrachlorodibenzodioxin co-treated with Ethinyl Estradiol] results in increased expression of MOV10L1 mRNA (PMID 17942748)
- [Tetrachlorodibenzodioxin co-treated with Ethinyl Estradiol] results in increased expression of MPG mRNA (PMID 17942748)
- [Tetrachlorodibenzodioxin co-treated with Ethinyl Estradiol] results in increased expression of MPHOSPH10 mRNA (PMID 17942748)
- [Tetrachlorodibenzodioxin co-treated with Ethinyl Estradiol] results in increased expression of MPHOSPH6 mRNA (PMID 17942748)
- [Tetrachlorodibenzodioxin co-treated with Ethinyl Estradiol] results in increased expression of MPPE1 mRNA (PMID 17942748)
- [Tetrachlorodibenzodioxin co-treated with Ethinyl Estradiol] results in increased expression of MPV17L mRNA (PMID 17942748)
- [Tetrachlorodibenzodioxin affects the methylation of MRAS intron] which results in decreased expression of MRAS mRNA (PMID 33017471, 33017471)
- [Tetrachlorodibenzodioxin co-treated with Ethinyl Estradiol] results in increased expression of MRAS mRNA (PMID 17942748)
- [Tetrachlorodibenzodioxin co-treated with Ethinyl Estradiol] results in increased expression of MRC1 mRNA (PMID 17942748)
- [TIPARP gene mutant form results in increased susceptibility to Tetrachlorodibenzodioxin] which results in increased expression of MREG mRNA (PMID 25975270)
- [Tetrachlorodibenzodioxin co-treated with Ethinyl Estradiol] results in increased expression of MRPL11 mRNA (PMID 17942748)
- [Tetrachlorodibenzodioxin co-treated with Ethinyl Estradiol] results in increased expression of MRPL12 mRNA (PMID 17942748)
- [Tetrachlorodibenzodioxin co-treated with Ethinyl Estradiol] results in increased expression of MRPL13 mRNA (PMID 17942748)
- [Tetrachlorodibenzodioxin co-treated with Ethinyl Estradiol] results in increased expression of MRPL15 mRNA (PMID 17942748)
- [Tetrachlorodibenzodioxin co-treated with Ethinyl Estradiol] results in increased expression of MRPL17 mRNA (PMID 17942748)
- [Tetrachlorodibenzodioxin co-treated with Ethinyl Estradiol] results in increased expression of MRPL19 mRNA (PMID 17942748)
- [Tetrachlorodibenzodioxin co-treated with Ethinyl Estradiol] results in increased expression of MRPL2 mRNA (PMID 17942748)
- [TIPARP gene mutant form results in increased susceptibility to Tetrachlorodibenzodioxin] which results in decreased expression of MRPL22 mRNA (PMID 25975270)
- [Tetrachlorodibenzodioxin co-treated with Ethinyl Estradiol] results in increased expression of MRPL28 mRNA (PMID 17942748)
- [Tetrachlorodibenzodioxin co-treated with Ethinyl Estradiol] results in increased expression of MRPL3 mRNA (PMID 17942748)
- [Tetrachlorodibenzodioxin co-treated with Ethinyl Estradiol] results in increased expression of MRPL33 mRNA (PMID 17942748)
- [Tetrachlorodibenzodioxin co-treated with Ethinyl Estradiol] results in increased expression of MRPL35 mRNA (PMID 17942748)
- [Tetrachlorodibenzodioxin co-treated with Ethinyl Estradiol] results in increased expression of MRPL36 mRNA (PMID 17942748)
- [Tetrachlorodibenzodioxin co-treated with Ethinyl Estradiol] results in increased expression of MRPL39 mRNA (PMID 17942748)
- [Tetrachlorodibenzodioxin co-treated with Ethinyl Estradiol] results in increased expression of MRPL4 mRNA (PMID 17942748)
- [Tetrachlorodibenzodioxin co-treated with Ethinyl Estradiol] results in increased expression of MRPL45 mRNA (PMID 17942748)
- [Tetrachlorodibenzodioxin co-treated with Ethinyl Estradiol] results in increased expression of MRPL49 mRNA (PMID 17942748)
- [Tetrachlorodibenzodioxin co-treated with Ethinyl Estradiol] results in increased expression of MRPL51 mRNA (PMID 17942748)
- [TIPARP gene mutant form results in increased susceptibility to Tetrachlorodibenzodioxin] which results in decreased expression of MRPL51 mRNA (PMID 25975270)
- [Tetrachlorodibenzodioxin co-treated with Ethinyl Estradiol] results in increased expression of MRPL53 mRNA (PMID 17942748)
- [Tetrachlorodibenzodioxin co-treated with Ethinyl Estradiol] results in increased expression of MRPL58 mRNA (PMID 17942748)
- [Tetrachlorodibenzodioxin co-treated with Ethinyl Estradiol] results in increased expression of MRPS12 mRNA (PMID 17942748)
- [Tetrachlorodibenzodioxin co-treated with Ethinyl Estradiol] results in increased expression of MRPS15 mRNA (PMID 17942748)
- [Tetrachlorodibenzodioxin co-treated with Ethinyl Estradiol] results in increased expression of MRPS17 mRNA (PMID 17942748)
- [Tetrachlorodibenzodioxin co-treated with Ethinyl Estradiol] results in increased expression of MRPS18A mRNA (PMID 17942748)
- [Tetrachlorodibenzodioxin co-treated with Ethinyl Estradiol] results in increased expression of MRPS21 mRNA (PMID 17942748)
- [Tetrachlorodibenzodioxin co-treated with Ethinyl Estradiol] results in increased expression of MRPS23 mRNA (PMID 17942748)
- [Tetrachlorodibenzodioxin co-treated with Ethinyl Estradiol] results in increased expression of MRPS24 mRNA (PMID 17942748)
- [Tetrachlorodibenzodioxin co-treated with Ethinyl Estradiol] results in increased expression of MRPS25 mRNA (PMID 17942748)
- [Tetrachlorodibenzodioxin co-treated with Ethinyl Estradiol] results in increased expression of MRPS33 mRNA (PMID 17942748)
- [Tetrachlorodibenzodioxin co-treated with Ethinyl Estradiol] results in increased expression of MRPS35 mRNA (PMID 17942748)
- [Tetrachlorodibenzodioxin co-treated with Ethinyl Estradiol] results in increased expression of MRPS5 mRNA (PMID 17942748)
- [TIPARP gene mutant form results in increased susceptibility to Tetrachlorodibenzodioxin] which results in decreased expression of MS4A4B mRNA (PMID 25975270)
- [Tetrachlorodibenzodioxin co-treated with Ethinyl Estradiol] results in increased expression of MS4A6D mRNA (PMID 17942748)
- [Tetrachlorodibenzodioxin co-treated with Ethinyl Estradiol] results in increased expression of MSC mRNA (PMID 17942748)
- [Tetrachlorodibenzodioxin co-treated with Ethinyl Estradiol] results in increased expression of MSH6 mRNA (PMID 17942748)
- [Tetrachlorodibenzodioxin co-treated with Ethinyl Estradiol] results in increased expression of MSL3 mRNA (PMID 17942748)
- [Tetrachlorodibenzodioxin co-treated with Ethinyl Estradiol] results in increased expression of MSMO1 mRNA (PMID 17942748)
- [Tetrachlorodibenzodioxin co-treated with Ethinyl Estradiol] results in increased expression of MSR1 mRNA (PMID 17942748)
- [Tetrachlorodibenzodioxin co-treated with Ethinyl Estradiol] results in increased expression of MSRA mRNA (PMID 17942748)
- [Tetrachlorodibenzodioxin co-treated with Ethinyl Estradiol] results in increased expression of MSRB2 mRNA (PMID 17942748)
- [TIPARP gene mutant form results in increased susceptibility to Tetrachlorodibenzodioxin] which results in increased expression of MSRB3 mRNA (PMID 25975270)
- Tetrachlorodibenzodioxin promotes the reaction [tributyltin results in decreased expression of MSX1 mRNA] (PMID 22749964)
- [Tetrachlorodibenzodioxin co-treated with Ethinyl Estradiol] results in increased expression of MSX2 mRNA (PMID 17942748)
- [Tetrachlorodibenzodioxin co-treated with Ethinyl Estradiol] results in increased expression of MT2 mRNA (PMID 17942748)
- [Tetrachlorodibenzodioxin co-treated with Ethinyl Estradiol] results in increased expression of MTAP mRNA (PMID 17942748)
- [Tetrachlorodibenzodioxin co-treated with Ethinyl Estradiol] results in increased expression of MTCH2 mRNA (PMID 17942748)
- [Tetrachlorodibenzodioxin co-treated with Ethinyl Estradiol] results in increased expression of MTG1 mRNA (PMID 17942748)
- [Tetrachlorodibenzodioxin co-treated with Decitabine] results in increased expression of MTHFD1 mRNA (PMID 15251184)
- [Tetrachlorodibenzodioxin co-treated with Ethinyl Estradiol] results in increased expression of MTHFD1 mRNA (PMID 17942748)
- [Tetrachlorodibenzodioxin co-treated with Ethinyl Estradiol] results in increased expression of MTHFD2 mRNA (PMID 17942748)
- [Tetrachlorodibenzodioxin co-treated with Ethinyl Estradiol] results in increased expression of MTHFS mRNA (PMID 17942748)
- [TIPARP gene mutant form results in increased susceptibility to Tetrachlorodibenzodioxin] which results in increased expression of MTNR1A mRNA (PMID 25975270)
- [Tetrachlorodibenzodioxin co-treated with Ethinyl Estradiol] results in increased expression of MTOR mRNA (PMID 17942748)
- [Tetrachlorodibenzodioxin co-treated with Ethinyl Estradiol] results in increased expression of MTRF1 mRNA (PMID 17942748)
- [Tetrachlorodibenzodioxin co-treated with Ethinyl Estradiol] results in increased expression of MTSS1 mRNA (PMID 17942748)
- [Dietary Fats co-treated with Tetrachlorodibenzodioxin] results in decreased expression of MTTP mRNA (PMID 27713108)
- [Dietary Sucrose co-treated with Dietary Fats co-treated with bisphenol A co-treated with Diethylhexyl Phthalate co-treated with Tetrachlorodibenzodioxin co-treated with 2,4,5,2',4',5'-hexachlorobiphenyl] results in increased expression of MTTP mRNA (PMID 30722647)
